DNA repair pathways—a toolkit for viral replication
Virus DNA Replication and the Host DNA Damage Response. Matthew D. Weitzman, et al. Annu Rev Virol. 2018 Sep 29;5(1):141-164. PMC6462412, F2

DNA repair pathways—a toolkit for viral replication. (a) Classical nonhomologous end joining occurs through limited DNA end processing and religation. This repair pathway is thought to mediate viral genome integration into host genomes and can also affect concatemer formation. (b) Homologous recombination repair is triggered when DNA ends are extensively resected and coated with RPA. Subsequently, the recruitment of RAD51 by the action of BRCA1, BRCA2, and PALB2 leads to homology search and the formation of a displacement loop (D loop) upon invasion of the homologous template. D loops are resolved by synthesis-dependent strand annealing (SDSA) or by processing of a Holliday junction (HJ). The latter processes can be achieved through the actions of endonucleases (resolution) or by combining the activities of a helicase and a topoisomerase (dissolution). Many viruses have been reported to rely on homologous recombination repair to replicate. For example, the endonuclease activity ofMREll as well as the resolvase processes intermediates created upon replication of circular genomes and concatemers. (c) Stalled or stressed replication forks can either restart or collapse. Stabilization of the fork by ATR enables the fork to bypass a DNA lesion and restart (). Alternatively, the fork can be processed by nucleases (MRE11, DNA2,WRN, EXO1, CtIP) and translocases (ZRANB3, SMARCAL1). BRCA1, BRCA2, RAD51, and FANCD2 protect forks from extended resection in this process. This pathway is particularly important to support high levels of viral replication where viral helicases may be more prone to collapse. Virus abbreviations: EBV, Epstein-Barr virus; HPV, human papillomavirus; HSV-1, herpes simplex virus type 1; KSHV, Kaposi’s sarcoma-associated herpesvirus; SV40, simian virus 40; VAVC, vaccinia virus.

Automatic matches of the figure's words to Homo sapiens gene names (unchecked): BRCA1, EXO1, BLM, DNA2, XRCC4, LIG4, BRCA2, RAD51, PALB2, FANCD2, GEN1, SLX4, MUS81, EME1, ATR
